compound 15 [PMID: 24900237]
Type: synthetic organic

Targets:
1. ALK receptor tyrosine kinase [ALK] (inhibitor, inhibition; pIC50 7.8; human; PMID 24900237)
2. Insulin receptor [INSR] (inhibitor, inhibition; pIC50 6.2; human; PMID 24900237)
3. unc-51 like kinase 3 [ULK3] (inhibitor, inhibition; human; PMID 24900237)